TEX14 (testis expressed 14, intercellular bridge forming factor)
Homo sapiens, PhosphoSitePlus regulatory sites

Protein type: Cancer Testis Antigen (CTA); KINASE; Kinase, protein; Protein kinase, Other; Protein kinase, Ser/Thr (non-receptor)
UniProt: Q8IWB6

Modified sites with a known effect (4):
- S437 phosphorylation: QKAATVKsDIYSFSM | domain PK_Tyr_Ser-Thr | function: protein degradation; intracellular localization | process: cell cycle regulation | PMID 22405274
- T618 phosphorylation: EEASSPStGQPSLCS | function: molecular association, regulation; intracellular localization | protein binding: PLK1 (induced) | PMID 22405274
- T727 phosphorylation: SNLNNMStTEEYLIS | function: molecular association, regulation; intracellular localization | protein binding: PLK1 (induced) | PMID 22405274
- T728 phosphorylation: NLNNMSTtEEYLISK | function: molecular association, regulation; intracellular localization | protein binding: PLK1 (induced) | PMID 22405274
